Reaction: glycine (MNXM29) [side 1] + L-citrulline (MNXM732471) [side 2] = glycine (MNXM29) [side 2] + L-citrulline (MNXM732471) [side 1]
Mass and charge balanced. Transport between compartments.
Compounds:
- glycine (MNXM29; chebi:57305), C2H5NO2, charge 0, SMILES [NH3+]CC(=O)[O-]
- L-citrulline (MNXM732471; chebi:57743), C6H13N3O3, charge 0, SMILES NC(=O)NCCC[C@H]([NH3+])C(=O)[O-]

The same reaction in each source database:
- BiGG: L-Citrulline [cytosol] + Glycine [extracellular] = Glycine [cytosol] + L-Citrulline [extracellular]

Names: Amino Acid-Polyamine-Organocation (APC)
EC numbers: 2.A.3.8.15
Source identifiers: BiGG r2056
MetaNetX MNXR105965
